Diazinon
Danio rerio, Comparative Toxicogenomics Database, MeSH D003976

Diazinon results in increased expression of protein:
- hsp70.3 (PMID 19093198)

Interactions in context:
- SLCO1D1 protein binds to and results in increased transport of Diazinon (PMID 25088042)
